Automatic matches of the figure's words to Homo sapiens gene names (unchecked): PIK3CB, PIK3CD, PIK3R3, PIK3R5, PIK3R4, PIK3CA, MTOR, PIK3CG, PIK3R6

Caption: Genotoxic agents (i.e., etoposide and cisplatin) could induce DNA damage, while PI3K inhibitor (i.e., BEZ235) blocked PI3K/mTOR pathway and induced caspase-3 activity. With the combination of genotoxic agents and BEZ235, the synergistic effect could further up-regulate the HM-1 apoptosis. The drug combination of genotoxic agents and BEZ235 might be a novel therapeutic option for NECC patients.
Paper: PI3K inhibitor enhances the cytotoxic response to etoposide and cisplatin in a newly established neuroendocrine cervical carcinoma cell line. Zih-Yin Lai, et al. Oncotarget. 2017 Jul 11;8(28):45323-45334. PMC5542189, Figure 7
Pathway figure: PI3K inhibitor enhances the cytotoxic response to etoposide and cisplatin in a newly established neuroendocrine cervical carcinoma cell line
